PSMC3 (proteasome (prosome, macropain) 26S subunit, ATPase, 3)
Signalling relations curated in SPIKE. Organism: Homo sapiens.

- Member of: 26S proteosome (complex)
- Downstream: PSMC3 activates (+) CDKN2A by physical interaction. ARF !! [Pollice 2008, PMID 18805416]
- Interacts with: CDKN2A (IP) [PMID 16713569]; MAEA (IP) [PMID 16713569]; HIF1A (IP) [PMID 16713569]; NDRG1 (Y2H) [PMID 17145710]; TRAF6 (Y2H) [PMID 14743216, 17145710]; PSMA2 (IP) [PMID 16713569]; CSH1 (Y2H) [PMID 17145710]; PAAF1 (Y2H) [PMID 17145710, 17353931]; EPAS1 [PMID 14556007]; PRKAB1 (Y2H) [PMID 17145710]; STX11 (IP) [PMID 16169070, 16713569]; HNRNPL (IP) [PMID 16713569]; VHL (IP) [PMID 16713569]; ATXN1 (IP) [PMID 16713569]; PSMD4 (IP) [PMID 16990800]; PSMD9 (IP) [PMID 16713569]; PSMC6 (IP) [PMID 16713569]; PSMC5 (IP) [PMID 16713569]; PSMC4 (IP) [PMID 16713569, 17353931]; PSMD10 (Y2H) [PMID 17145710, 17353931]; PSMD13 (IP) [PMID 17353931]; CCT8 (IP) [PMID 16713569]; PSMD6 (Y2H) [PMID 17145710, 17353931]; SF3B2 (IP) [PMID 16713569]; CTSB (IP) [PMID 16713569]
- Interacts with: TXNRD2 (IP) [PMID 16713569]; HTR1E (Y2H) [PMID 17145710, 17353931]